Pathway figure: Resveratrol Mediated Regulation of Hippocampal Neuroregenerative Plasticity via SIRT1 Pathway in Synergy with Wnt Signaling: Neurotherapeutic Implications to Mitigate Memory Loss in Alzheimer’s Disease
Paper: Resveratrol Mediated Regulation of Hippocampal Neuroregenerative Plasticity via SIRT1 Pathway in Synergy with Wnt Signaling: Neurotherapeutic Implications to Mitigate Memory Loss in Alzheimer’s Disease. Kumar Surya, et al. J Alzheimers Dis. 2023;94(Suppl 1):S125-S140. PMC10473144, F2
Automatic matches of the figure's words to Homo sapiens gene names (unchecked): GSK3B, CTNNB1, APC, DKK1, LRP5, LRP6

Caption: Aβ inhibits binding of Wnt ligand to the frizzled receptor and promotes β-catenin degradation. The figure illustrates that the quiescent radial glial cells (q-RGL) can be activated (a-RGL) which can give rise to newborn neurons through the generation of neuroblasts in the hippocampus of the normal brain responsible for learning and memory. In AD, the pathogenic Aβ plaques and their toxicity suppress the neurogenic process leading to dementia. The enlarged view represents the Aβ mediated proposed pathomechanism in a neuronal cell during AD at different levels. 1) Aβ antagonizes the Wnt signaling by binding to LRP5/6 and Frizzled receptors in the cell surface of the neurons, 2) Aβ deactivates Dvl, which in turn facilitates β-catenin degradation in the cytoplasm, 3) simultaneously, Aβ promotes the generation of reactive oxygen species (ROS), driving the cell toward apoptosis via p53 expression, and 4) Further, Aβ promotes phosphorylating of GSK3β and degrades β-catenin.
